3-(5-tert-butylisoxazol-3-yl)-2-((3-chlorophenyl)hydrazono)-3-oxopropionitrile
Mus musculus, Comparative Toxicogenomics Database, MeSH C579558

3-(5-tert-butylisoxazol-3-yl)-2-((3-chlorophenyl)hydrazono)-3-oxopropionitrile results in decreased expression of mRNA:
- Lep (PMID 27381457)

3-(5-tert-butylisoxazol-3-yl)-2-((3-chlorophenyl)hydrazono)-3-oxopropionitrile results in decreased secretion of protein:
- Lep (PMID 27381457)

Interactions in context:
- 3-(5-tert-butylisoxazol-3-yl)-2-((3-chlorophenyl)hydrazono)-3-oxopropionitrile inhibits the reaction [8-(4-chlorophenylthio)-2'-O-methyladenosine-3',5'-monophosphate acetoxymethyl ester analog results in increased secretion of LEP protein] (PMID 27381457)
- 3-(5-tert-butylisoxazol-3-yl)-2-((3-chlorophenyl)hydrazono)-3-oxopropionitrile inhibits the reaction [Cyclic AMP analog results in increased expression of LEP mRNA] (PMID 27381457)
